MNXR205310: reaction in the MetaNetX namespace

Reaction: 5Beta-Cholestan-3Alpha,7Alpha,12Alpha,24(S)-Tetrol [side 1] = 5Beta-Cholestan-3Alpha,7Alpha,12Alpha,24(S)-Tetrol [side 2]
Mass and charge balanced. Transport between compartments.
Compounds:
- 5Beta-Cholestan-3Alpha,7Alpha,12Alpha,24(S)-Tetrol (MNXM1560532; vmhM:M01077), C27H48O4, charge 0, SMILES CC(C)C(O)CCC(C)C1CCC2C3C(O)CC4CC(O)CCC4(C)C3CC(O)C12C

The same reaction in each source database:
- VMH HMR_1744: 5Beta-Cholestan-3Alpha,7Alpha,12Alpha,24(S)-Tetrol [cytosol] => 5Beta-Cholestan-3Alpha,7Alpha,12Alpha,24(S)-Tetrol [mitochondrion]
